Biotin biosynthesis in Heliobacterium modesticaldum (strain ATCC 51547 / Ice1)

Class: Cofactor biosynthesis

Sub-pathway: biotin from 7,8-diaminononanoate
Step 2 of 2: Biotin synthase, gene bioB (Helmi_16230), UniProt B0TE53, EC 2.8.1.6
  (4R,5S)-dethiobiotin + (sulfur carrier)-SH + 2 reduced [2Fe-2S]-[ferredoxin] + 2 S-adenosyl-L-methionine = (sulfur carrier)-H + biotin + 2 5'-deoxyadenosine + 2 L-methionine + 2 oxidized [2Fe-2S]-[ferredoxin] [RHEA:22060]
  Cofactors: [4Fe-4S] cluster, [2Fe-2S] cluster
  Function: Catalyzes the conversion of dethiobiotin (DTB) to biotin by the insertion of a sulfur atom into dethiobiotin via a radical-based mechanism.
  Evidence for the pathway: by sequence model
